Organism: Burkholderia pseudomallei K96243
Source: RegPrecise 3
Regulator type: Transcription factor
Size: 2 genes in 1 operons
Method: comparative genomics reconstruction; positions are relative to the first gene's start codon

Regulated operons:
- PF02627-PF07883. Site: GGCGGTCTC-(15)-ATTGGCTAT-(5)-ATAGCCACC at -118 (score 12.7). Genes: PF02627 (BPSS1201): 4-carboxymuconolactone decarboxylase domain/alkylhydroperoxidase AhpD family core domain protein; PF07883 (BPSS1202): Cupin 2, conserved barrel.

Regulon: BPSS1200 regulon
Regulator family: GntR/MocR
Regulator locus tag: BPSS1200
Regulog: BPSS1200 - Burkholderia
